3,5,6-trichloro-2-pyridinol
Rattus, Comparative Toxicogenomics Database, MeSH C012587

3,5,6-trichloro-2-pyridinol results in decreased activity of protein:
- CHAT, GAD1, GLUL (PMID 15541749)
